Reaction: hotrienol (MNXM56668) + NADP(+) (MNXM5) = NADPH (MNXM738702) + Phellandral (MNXM74856)
Not balanced or not checked.
Compounds:
- hotrienol (MNXM56668; chebi:177384), C10H16O, charge 0, SMILES C=CC(C)(O)C/C=C/C(=C)C
- NADP(+) (MNXM5; chebi:58349), C21H25N7O17P3, charge -3, SMILES NC(=O)C1=CC=C[N+]([C@@H]2O[C@H](COP(=O)([O-])OP(=O)([O-])OC[C@H]3O[C@@H](N4C=NC5=C4N=CN=C5N)[C@H](OP(=O)([O-])[O-])[C@@H]3O)[C@@H](O)[C@H]2O)=C1
- NADPH (MNXM738702; chebi:57783), C21H26N7O17P3, charge -4, SMILES NC(=O)C1=CN([C@@H]2O[C@H](COP(=O)([O-])OP(=O)([O-])OC[C@H]3O[C@@H](N4C=NC5=C4N=CN=C5N)[C@H](OP(=O)([O-])[O-])[C@@H]3O)[C@@H](O)[C@H]2O)C=CC1
- Phellandral (MNXM74856; chebi:167401), C10H16O, charge 0, SMILES CC(C)C1CC=C(C=O)CC1

The same reaction in each source database:
- ModelSEED: NADP + H+ + hotrienol = NADPH + 4-isopropylcyclohexenecarbaldehyde

Names: alcohol dehydrogenase [NAD(P)+]; ALCOHOL-DEHYDROGENASE-NADP+-RXN.c.metaexp.CPD-12467_CPD-7983_NADP_NADPH; alcohol dehydrogenase [NAD(P)]; alcohol:NAD(P)+ oxidoreductase; aldehyde reductase (NADPH/NADH); retinal reductase; alcohol dehydrogenase [NAD(P)(+)]
EC numbers: 1.1.1.71 (alcohol dehydrogenase [NAD(P)(+)])
Source identifiers: ModelSEED rxn35898
MetaNetX MNXR181234
